maslinic acid
Mus musculus, Comparative Toxicogenomics Database, MeSH C412811

Interactions in context:
- maslinic acid inhibits the reaction [Tetradecanoylphorbol Acetate results in increased expression of CXCL1 mRNA] (PMID 26513295)
- maslinic acid analog inhibits the reaction [Tetradecanoylphorbol Acetate results in increased expression of CXCL2 mRNA] (PMID 26513295)
- maslinic acid inhibits the reaction [Tetradecanoylphorbol Acetate results in increased expression of CXCL2 mRNA] (PMID 26513295)
- maslinic acid inhibits the reaction [Tetradecanoylphorbol Acetate results in increased phosphorylation of IGF1R protein] (PMID 26513295)
- maslinic acid inhibits the reaction [Tetradecanoylphorbol Acetate results in increased expression of IL17A mRNA] (PMID 26513295)
- maslinic acid inhibits the reaction [Tetradecanoylphorbol Acetate results in increased expression of IL22 mRNA] (PMID 26513295)
- maslinic acid analog inhibits the reaction [Tetradecanoylphorbol Acetate results in decreased expression of JUN protein] (PMID 26513295)
- maslinic acid analog inhibits the reaction [Tetradecanoylphorbol Acetate results in increased phosphorylation of JUN protein] (PMID 26513295)
- maslinic acid inhibits the reaction [Tetradecanoylphorbol Acetate results in increased phosphorylation of JUN protein] (PMID 26513295)
- maslinic acid inhibits the reaction [Tetradecanoylphorbol Acetate results in decreased expression of PDCD4 protein] (PMID 26513295)
- maslinic acid analog inhibits the reaction [Tetradecanoylphorbol Acetate results in increased expression of PTGS2 protein] (PMID 26513295)
- maslinic acid inhibits the reaction [Tetradecanoylphorbol Acetate results in increased expression of PTGS2 mRNA] (PMID 26513295)
- maslinic acid inhibits the reaction [Tetradecanoylphorbol Acetate results in increased expression of PTGS2 protein] (PMID 26513295)
- maslinic acid analog inhibits the reaction [Tetradecanoylphorbol Acetate results in increased phosphorylation of SRC protein] (PMID 26513295)
- maslinic acid inhibits the reaction [Tetradecanoylphorbol Acetate results in increased phosphorylation of SRC protein] (PMID 26513295)
- maslinic acid analog inhibits the reaction [Tetradecanoylphorbol Acetate results in increased phosphorylation of STAT3 protein] (PMID 26513295)
- maslinic acid inhibits the reaction [Tetradecanoylphorbol Acetate results in increased phosphorylation of STAT3 protein] (PMID 26513295)
- maslinic acid analog inhibits the reaction [Tetradecanoylphorbol Acetate results in decreased phosphorylation of STK11 protein] (PMID 26513295)
- maslinic acid inhibits the reaction [Tetradecanoylphorbol Acetate results in decreased phosphorylation of STK11 protein] (PMID 26513295)
- [maslinic acid analog co-treated with Tetradecanoylphorbol Acetate] results in increased phosphorylation of ULK1 protein (PMID 26513295)
- maslinic acid inhibits the reaction [Tetradecanoylphorbol Acetate results in increased expression of VEGFA mRNA] (PMID 26513295)

Effects on cell and tissue processes:
- maslinic acid analog inhibits the reaction [Tetradecanoylphorbol Acetate results in increased cell population proliferation], in Epidermis (PMID 26513295)
- maslinic acid inhibits the reaction [Tetradecanoylphorbol Acetate results in increased cell population proliferation], in Epidermis (PMID 26513295)
- maslinic acid analog inhibits the reaction [Tetradecanoylphorbol Acetate results in increased leukocyte migration involved in inflammatory response], in Dermis, T-Lymphocytes (PMID 26513295)
- maslinic acid inhibits the reaction [Tetradecanoylphorbol Acetate results in increased leukocyte migration involved in inflammatory response], in Dermis, T-Lymphocytes (PMID 26513295)
